Reaction: NADH (MNXM10) + Alkyl-Hydro-Peroxides (MNXM491193) = Alcohols (MNXM491162) + NAD(+) (MNXM8) + H2O (WATER)
Not balanced or not checked.
Compounds:
- NADH (MNXM10; chebi:57945), C21H27N7O14P2, charge -2, SMILES NC(=O)C1=CN([C@@H]2O[C@H](COP(=O)([O-])OP(=O)([O-])OC[C@H]3O[C@@H](N4C=NC5=C4N=CN=C5N)[C@H](O)[C@@H]3O)[C@@H](O)[C@H]2O)C=CC1
- Alkyl-Hydro-Peroxides (MNXM491193; seedM:cpd22337), HO2*, charge 0, SMILES [*]OO[H]
- Alcohols (MNXM491162; seedM:cpd22318), HO*, charge 0, SMILES [*]O[H]
- NAD(+) (MNXM8; chebi:57540), C21H26N7O14P2, charge -1, SMILES NC(=O)C1=CC=C[N+]([C@@H]2O[C@H](COP(=O)([O-])OP(=O)([O-])OC[C@H]3O[C@@H](N4C=NC5=C4N=CN=C5N)[C@H](O)[C@@H]3O)[C@@H](O)[C@H]2O)=C1
- H2O (WATER; mnx:WATER), H2O, charge 0, SMILES [H]O[H]

The same reaction in each source database:
- ModelSEED: H2O + NAD + Alcohols = NADH + H+ + Alkyl-Hydro-Peroxides

Names: R4-RXN.c
EC numbers: 1.8.1.-
Source identifiers: ModelSEED rxn20719
MetaNetX MNXR175702
